MNXR134988: lactulose:proton symport

Reaction: PMF (MNXM01) [side 1] + lactulose (MNXM727316) [side 1] = PMF (MNXM01) [side 2] + lactulose (MNXM727316) [side 2]
Mass and charge balanced. Transport between compartments.
Compounds:
- PMF (MNXM01; mnx:PMF), H, charge 1, SMILES [H+]
- lactulose (MNXM727316; metacycM:CPD-3561), C12H22O11, charge 0, SMILES OC[C@H]1O[C@@H](O[C@@H]2[C@@H](CO)O[C@@](O)(CO)[C@H]2O)[C@H](O)[C@@H](O)[C@H]1O

The same reaction in each source database:
- MetaCyc RXN0-7215 (lactulose:proton symport): H+ [outside] + lactulose [outside] <=> H+ [inside] + lactulose [inside]
- ModelSEED rxn05698 (TRANS-RXNAVI-26524.ce.brachyexp.CPD-3561_CPD-3561; Lactulose transport in via proton symport): H+ [outside] + Lactulose [outside] = H+ [inside] + Lactulose [inside]
